eNOS acylation cycle
Signed pathway graph from Reactome. Organism: Homo sapiens.
Genes (2): NOS3, ZDHHC21

- APT1 homodimer activates or gives rise to (+) myristoylated eNOS dimer
- ZDHHC21 activates or gives rise to (+) UniProt:P29474 NOS3
- palmitoylated, myristoylated eNOS dimer is a complex of UniProt:P29474 NOS3
- palmitoylated, myristoylated eNOS dimer activates or gives rise to (+) myristoylated eNOS dimer
- myristoylated eNOS dimer activates or gives rise to (+) myristoylated eNOS dimer